Terpenoid biosynthesis in Fusarium proliferatum (strain ET1) (Orchid endophyte fungus)

Class: Secondary metabolite biosynthesis

Member: (1R,4R,5S)-(-)-guaia-6,10(14)-diene synthase, gene FPRO_15464, UniProt A0A1L7VZE7, EC 4.2.3.165
  (2E,6E)-farnesyl diphosphate = (1R,4R,5S)-(-)-guaia-6,10(14)-diene + diphosphate [RHEA:53668] PMID:27294564
  Cofactors: Mg(2+)
  Evidence for the pathway: curator inference
Member: Bifunctional terpene synthase FUP1, gene FUP1, UniProt A0A1L7VFX3, EC 4.2.3.-, 2.5.1.29
  isopentenyl diphosphate + (2E,6E)-farnesyl diphosphate => (2E,6E,10E)-geranylgeranyl diphosphate + diphosphate [RHEA:17653] PMID:34357940
  Cofactors: Mg(2+)
  Evidence for the pathway: experimental (PMID:34357940)
Member: Cytochrome P450 monooxygenase FUP3, gene FUP3, UniProt A0A1L7VEQ6, EC 1.-.-.-
  Cofactors: heme
  Location: Membrane; Multi-pass membrane protein
  Function: Cytochrome P450 monooxygenase; part of the gene cluster that mediates the biosynthesis of the mycotoxin fusaproliferin (FUP) that belongs to the class of bicyclic sesterterpenoids (PubMed:34357940). FUP3 catalyzes the production of preterpestacin III via hydroxylation at C-16 and C-17 of preterpestacin IIa (PubMed:34357940). The FUP biosynthetic pathway starts with the enzyme encoded by FUP1 that combines a C-terminal prenyltransferase domain responsible for the synthesis of geranylgeranyl diphosphate with the N-terminal terpene cyclase domain, to yield preterpestacin I. Preterpestacin I is then decorated by oxygenation steps that are catalyzed by two cytochrome P450 monooxygenases. First, FUP2 introduces a hydroxyl group at the C-24 position resulting in the formation of preterpestacin IIa. The second P450 monooxygenase catalyzes the hydroxylation at C-16 and C-17 of preterpestacin IIa, producing preterpestacin III. Subsequently, the FAD-dependent oxidoreductase FUP4 catalyzes the oxidation of the hydroxy group at the C-16 position to a keto group, leading to the formation of (-)-terpestacin, which is the immediate precursor of FUP. The final step in the proposed biosynthetic pathway is the addition of an acetyl group at the C-24 position of terpestacin, which is catalyzed by the acetyltransferase FUP5 (PubMed:34357940).
  Evidence for the pathway: experimental (PMID:34357940)
Member: FAD-dependent monooxygenase FUP4, gene FUP4, UniProt A0A1L7VET6, EC 1.-.-.-
  Cofactors: FAD
  Function: FAD-dependent monooxygenase; part of the gene cluster that mediates the biosynthesis of the mycotoxin fusaproliferin (FUP) that belongs to the class of bicyclic sesterterpenoids (PubMed:34357940). FUP4 catalyzes the oxidation of the hydroxy group at the C-16 position of preterpestacin III to a keto group, leading to the formation of (-)-terpestacin (PubMed:34357940). The product of FUP1, preterpestacin I, might also serve as a substrate of FUP4 to yield oxo-preterpestacin I (PubMed:34357940). The FUP biosynthetic pathway starts with the enzyme encoded by FUP1 that combines a C-terminal prenyltransferase domain responsible for the synthesis of geranylgeranyl diphosphate with the N-terminal terpene cyclase domain, to yield preterpestacin I. Preterpestacin I is then decorated by oxygenation steps that are catalyzed by two cytochrome P450 monooxygenases. First, FUP2 introduces a hydroxyl group at the C-24 position resulting in the formation of preterpestacin IIa. The second P450 monooxygenase catalyzes the hydroxylation at C-16 and C-17 of preterpestacin IIa, producing preterpestacin III. Subsequently, the FAD-dependent oxidoreductase FUP4 catalyzes the oxidation of the hydroxy group at the C-16 position to a keto group, leading to the formation of (-)-terpestacin, which is the immediate precursor of FUP. The final step in the proposed biosynthetic pathway is the addition of an acetyl group at the C-24 position of terpestacin, which is catalyzed by the acetyltransferase FUP5 (PubMed:34357940).
  Evidence for the pathway: experimental (PMID:34357940)
Member: Acetyltransferase FUP5, gene FUP5, UniProt A0A1L7VI12, EC 2.3.1.-
  Location: Membrane; Multi-pass membrane protein
  Function: Acetyltransferase; part of the gene cluster that mediates the biosynthesis of the mycotoxin fusaproliferin (FUP) that belongs to the class of bicyclic sesterterpenoids (PubMed:34357940). FUP5 catalyzes the final step of the pathway by adding an acetyl group at the C-24 position of terpestacin to yield fusaproliferin (PubMed:34357940). The FUP biosynthetic pathway starts with the enzyme encoded by FUP1 that combines a C-terminal prenyltransferase domain responsible for the synthesis of geranylgeranyl diphosphate with the N-terminal terpene cyclase domain, to yield preterpestacin I. Preterpestacin I is then decorated by oxygenation steps that are catalyzed by two cytochrome P450 monooxygenases. First, FUP2 introduces a hydroxyl group at the C-24 position resulting in the formation of preterpestacin IIa. The second P450 monooxygenase catalyzes the hydroxylation at C-16 and C-17 of preterpestacin IIa, producing preterpestacin III. Subsequently, the FAD-dependent oxidoreductase FUP4 catalyzes the oxidation of the hydroxy group at the C-16 position to a keto group, leading to the formation of (-)-terpestacin, which is the immediate precursor of FUP. The final step in the proposed biosynthetic pathway is the addition of an acetyl group at the C-24 position of terpestacin, which is catalyzed by the acetyltransferase FUP5 (PubMed:34357940).
  Evidence for the pathway: experimental (PMID:34357940)
